PRSS22 (Homo sapiens): relations recorded in Comparative Toxicogenomics Database
Gene-to-gene relations here were derived automatically, often by joining two papers through a shared chemical. They need not mean that one gene acts on the other.

PRSS22 has its expression controlled by TGFB1 [PMID 30165855].
PRSS22 is affected by 17beta-estradiol [PMID 30165855]; 2,2',4,4'-Tetrabromodiphenyl ether [PMID 23146750]; BKM120 [PMID 36139627]; Resveratrol [PMID 23557933]; aristolochic acid A [PMID 33212167]; benzo[a]pyrene [PMID 22316170, 27901495, 30157460]; bis(2-ethylhexyl) phthalate [PMID 31163220]; bisphenol A [PMID 33391824]; calcitriol [PMID 21592394, 26485663]; ethylparaben [PMID 37690743]; menadione [PMID 20044591]; silicon dioxide [PMID 25351596, 25895662]; sotorasib [PMID 36139627]; testosterone [PMID 21592394]; testosterone enanthate [PMID 17440010]; trametinib [PMID 36139627]; valproic acid [PMID 29154799].